Organism: Pseudomonas aeruginosa PAO1
Location: Cytoplasmic
General function: oxidation-reduction process
Specific function: oxidoreductase activity

Protein: hypothetical protein (PA4991)